bisphenol A
Mustela putorius furo, Comparative Toxicogenomics Database, MeSH C006780

Bisphenol A results in decreased expression of protein:
- SLC12A5 (PMID 30953440)

Effects on cell and tissue processes:
- bisphenol A affects neuron migration, in Neocortex (PMID 30953440)
